4-amylcinnamoylanthranilic acid
Mus musculus, Comparative Toxicogenomics Database, MeSH C085901

Interactions in context:
- 4-amylcinnamoylanthranilic acid inhibits the reaction [Buthionine Sulfoximine results in increased activity of CASP3 protein] (PMID 33309544)
- 4-amylcinnamoylanthranilic acid inhibits the reaction [Buthionine Sulfoximine results in increased activity of CASP9 protein] (PMID 33309544)
- 4-amylcinnamoylanthranilic acid inhibits the reaction [Adenosine Diphosphate Ribose results in increased activity of TRPM2 protein] (PMID 33309544)
- 4-amylcinnamoylanthranilic acid inhibits the reaction [[Buthionine Sulfoximine co-treated with Adenosine Diphosphate Ribose] results in increased activity of TRPM2 protein] (PMID 33309544)

Effects on cell and tissue processes:
- 4-amylcinnamoylanthranilic acid inhibits the reaction [Buthionine Sulfoximine results in increased apoptotic process], in Kidney Tubules, Collecting, Cell Line (PMID 33309544)
- 4-amylcinnamoylanthranilic acid inhibits the reaction [Buthionine Sulfoximine results in decreased cellular metabolic process], in Kidney Tubules, Collecting, Cell Line (PMID 33309544)
- 4-amylcinnamoylanthranilic acid inhibits the reaction [[Buthionine Sulfoximine affects glutathione metabolic process] which results in decreased abundance of Glutathione], in Kidney Tubules, Collecting, Cell Line (PMID 33309544)
- 4-amylcinnamoylanthranilic acid inhibits the reaction [Buthionine Sulfoximine results in decreased glutathione peroxidase activity], in Kidney Tubules, Collecting, Cell Line (PMID 33309544)
- 4-amylcinnamoylanthranilic acid inhibits the reaction [Hydrogen Peroxide results in increased inorganic cation import across plasma membrane], in Brain (PMID 27957685)
- 4-amylcinnamoylanthranilic acid inhibits the reaction [[Buthionine Sulfoximine affects reactive oxygen species metabolic process] which results in increased abundance of Reactive Oxygen Species], in Kidney Tubules, Collecting, Cell Line, Intracellular Space (PMID 33309544)
- 4-amylcinnamoylanthranilic acid inhibits the reaction [Buthionine Sulfoximine affects regulation of mitochondrial membrane potential], in Kidney Tubules, Collecting, Cell Line, Mitochondria (PMID 33309544)
